# nesprin-3
KEGG ortholog K21761
Symbol: SYNE3

## Pathways
Cytoskeleton in muscle cells (map04820)

## Functional classification
KEGG Orthology (KO) > Brite Hierarchies > Protein families: genetic information processing > Chromosome and associated proteins
Chromosome and associated proteins > Eukaryotic type > Centrosome formation proteins > LINC complex

## Genes in model organisms
Homo sapiens (human): SYNE3
Mus musculus (house mouse): Syne3
Rattus norvegicus (rat): Syne3
Danio rerio (zebrafish): syne3

## Cross-references
GO: 0051015

## References
Wilhelmsen K et al. Nesprin-3, a novel outer nuclear membrane protein, associates with the cytoskeletal linker protein plectin. J Cell Biol 171:799-810 (2005) doi:10.1083/jcb.200506083
